pregnanediol-3 alpha-glucuronide
Mus musculus, Comparative Toxicogenomics Database, MeSH C022270

Interactions in context:
- pregnanediol-3 alpha-glucuronide inhibits the reaction [KL protein results in increased hydrolysis of Glucuronides] (PMID 14701853)
